Organism: Wolinella succinogenes (strain ATCC 29543 / DSM 1740 / CCUG 13145 / JCM 31913 / LMG 7466 / NCTC 11488 / FDC 602W) (Vibrio succinogenes)

Member: Lipoprotein signal peptidase, gene lspA (WS0819), UniProt Q7M9M1, EC 3.4.23.36
  Release of signal peptides from bacterial membrane prolipoproteins. Hydrolyzes -Xaa-Yaa-Zaa-|-(S,diacylglyceryl)Cys-, in which Xaa is hydrophobic (preferably Leu), and Yaa (Ala or Ser) and Zaa (Gly or Ala) have small, neutral side chains.
  Location: Cell inner membrane; Multi-pass membrane protein
  Function: This protein specifically catalyzes the removal of signal peptides from prolipoproteins.
  Evidence for the pathway: by sequence model

Pathway: lipoprotein biosynthesis (signal peptide cleavage) (protein modification) in Wolinella succinogenes (strain ATCC 29543 / DSM 1740 / CCUG 13145 / JCM 31913 / LMG 7466 / NCTC 11488 / FDC 602W) (Vibrio succinogenes).
